Stabilization and accumulation of cytoplasmic beta-catenin (Canonical) ( C. elegans endoderm induction Wnt signaling pathway Diagram )
Source: INOH, through Pathway Commons. Organism: Homo sapiens.
The pairs below are inferred automatically from reactions and complexes. Any citations are for those, not for the pair itself. Where INOH names a whole class, such as kinases, every member is listed, tested or not.

Binary relations derived from the pathway's reactions:
- Found in complexes with one another: AXIN1, DVL1, GSK3B [PMID 10906131, 11157977, 11818547, 14681455, 15972957, 23169527 and 3 more].
- Found in complexes with one another: AXIN2, DVL1, GSK3B [PMID 14681455, 23169527, 25200911].
- Found in complexes with one another: DVL1, FRAT1, GSK3B [PMID 14681455].
- Found in complexes with one another: DVL1, FRAT2, GSK3B [PMID 14681455].
- Found in complexes with one another: DVL1, FZD1.
- Found in complexes with one another: DVL1, FZD10.
- Found in complexes with one another: DVL1, FZD2.
- Found in complexes with one another: DVL1, FZD3.
- Found in complexes with one another: DVL1, FZD4.
- Found in complexes with one another: DVL1, FZD5.
- Found in complexes with one another: DVL1, FZD6.
- Found in complexes with one another: DVL1, FZD7.
- Found in complexes with one another: DVL1, FZD8.
- Found in complexes with one another: DVL1, FZD9.
- Found in complexes with one another: AXIN1, DVL1P1, GSK3B.
- Found in complexes with one another: AXIN2, DVL1P1.
- Found in complexes with one another: DVL1P1, FRAT1.
- Found in complexes with one another: DVL1P1, FRAT2.
- Found in complexes with one another: DVL1P1, FZD1.
- Found in complexes with one another: DVL1P1, FZD10.
- Found in complexes with one another: DVL1P1, FZD2.
- Found in complexes with one another: DVL1P1, FZD3.
- Found in complexes with one another: DVL1P1, FZD4.
- Found in complexes with one another: DVL1P1, FZD5.
- Found in complexes with one another: DVL1P1, FZD6.
- Found in complexes with one another: DVL1P1, FZD7.
- Found in complexes with one another: DVL1P1, FZD8.
- Found in complexes with one another: DVL1P1, FZD9.
- Found in complexes with one another: AXIN1, DVL2, GSK3B.
- Found in complexes with one another: AXIN2, DVL2.
- Found in complexes with one another: DVL2, FRAT1.
- Found in complexes with one another: DVL2, FRAT2.
- Found in complexes with one another: DVL2, FZD1.
- Found in complexes with one another: DVL2, FZD10.
- Found in complexes with one another: DVL2, FZD2.
- Found in complexes with one another: DVL2, FZD3.
- Found in complexes with one another: DVL2, FZD4.
- Found in complexes with one another: DVL2, FZD5.
- Found in complexes with one another: DVL2, FZD6.
- Found in complexes with one another: DVL2, FZD7.
- Found in complexes with one another: DVL2, FZD8.
- Found in complexes with one another: DVL2, FZD9.
- Found in complexes with one another: AXIN1, DVL3, GSK3B.
- Found in complexes with one another: AXIN2, DVL3.
- Found in complexes with one another: DVL3, FRAT1.
- Found in complexes with one another: DVL3, FRAT2.
- Found in complexes with one another: DVL3, FZD1.
- Found in complexes with one another: DVL3, FZD10.
- Found in complexes with one another: DVL3, FZD2.
- Found in complexes with one another: DVL3, FZD3.
- Found in complexes with one another: DVL3, FZD4.
- Found in complexes with one another: DVL3, FZD5.
- Found in complexes with one another: DVL3, FZD6.
- Found in complexes with one another: DVL3, FZD7.
- Found in complexes with one another: DVL3, FZD8.
- Found in complexes with one another: DVL3, FZD9.
- Found in complexes with one another: APC, AXIN1, CTNNB1, GSK3B [PMID 10906131, 11157977, 11818547, 14681455, 16188939, 23169527 and 2 more].
- Found in complexes with one another: AXIN1, LRP5.
- Found in complexes with one another: AXIN1, LRP6.
- Found in complexes with one another: APC, AXIN2, CTNNB1 [PMID 14681455, 23169527, 25200911].
- Found in complexes with one another: AXIN2, LRP5.
- Found in complexes with one another: AXIN2, LRP6.

Genes (23): APC, AXIN1, AXIN2, CTNNB1, DVL1, DVL1P1, DVL2, DVL3, FRAT1, FRAT2, FZD1, FZD10, FZD2, FZD3, FZD4, FZD5, FZD6, FZD7, FZD8, FZD9, GSK3B, LRP5, LRP6